Melanin biosynthesis pathway and DEG changes in AaNEFU1
Comparison and Analysis of Resistance Differences in Alternaria alternata from Fungicides with Three Different Mechanisms. Qian Bai, et al. J Fungi (Basel). 2025 Apr;11(4). PMC12028721, F9

Melanin biosynthesis pathway and DEG changes in AaNEFU1. (A) DOPA melanin biosynthetic pathway. The direction of the arrows indicates the melanin synthesis direction. The heatmaps shown beside arrows denote the expression of the relevant DEGs in the different fungicide treatments, with the color related to the level of gene expression. (B) Heatmap for expression of DEGs involved in the DHN melanin biosynthesis pathway

Possible Homo sapiens genes, matched automatically to the figure's text: TYR
